Relations of Homo sapiens GPR37L1 in Comparative Toxicogenomics Database, through Pathway Commons

GPR37L1 is affected by Aflatoxin B2 alpha [PMID 30157460]; BKM120 [PMID 36139627]; Delta(9)-tetrahydrocannabinol [PMID 29691375]; N(alpha)-methyl-L-tryptophan [PMID 31054353]; Resveratrol [PMID 23557933]; S-(1,2-dichlorovinyl)-L-cysteine [PMID 35811015]; benzo[a]pyrene [PMID 27901495, 30157460]; butanal [PMID 26079696]; calcitriol [PMID 21592394]; folic acid [PMID 21867686]; lipopolysaccharide [PMID 35811015]; propanal [PMID 26079696]; sotorasib [PMID 36139627]; sulforaphane [PMID 31838189]; testosterone [PMID 21592394]; trametinib [PMID 36139627]; valproic acid [PMID 29154799]; zoledronic acid [PMID 24714768].